# AraC regulon

Organism: Yersinia pestis KIM
Source: RegPrecise 3
Regulator type: Transcription factor
Regulation mode: activator (repressor)
Size: 6 genes in 2 operons
Method: comparative genomics reconstruction; positions are relative to the first gene's start codon

Regulated operons:
- araB-araA. Sites: CAGTTTATTTATCCATA-(4)-CAGCAAATTTAACCTCG at -189 (score 7.8); AAGCAGAAAAGTGCATA-(4)-CAGCTATTGGCTCCTCA at -114 (score 7.5). Genes: araB (y2095): Ribulokinase (EC 2.7.1.16); araA (y2094): L-arabinose isomerase (EC 5.3.1.4).
- araF-araG-araH-araC. Sites: TGAGGAGCCAATAGCTG-(4)-TATGCACTTTTCTGCTT at -331 (score 7.5); CGAGGTTAAATTTGCTG-(4)-TATGGATAAATAAACTG at -256 (score 7.8). Genes: araF (y2096): L-arabinose-binding periplasmic protein precursor AraF (TC 3.A.1.2.2); araG (y2097): L-arabinose transport ATP-binding protein AraG (TC 3.A.1.2.2); araH (y2098): L-arabinose transport system permease protein (TC 3.A.1.2.2); araC (y2100): Arabinose operon regulatory protein, AraC family.

Biological process: Arabinose utilization
Effector: Arabinose
Regulator family: AraC
Regulator locus tag: y2100
Regulog: AraC - Enterobacterales
